ANAC066 regulon
Arabidopsis thaliana, ATRM (Arabidopsis Transcriptional Regulatory Map)

Regulator gene: AT3G61910, NAC domain protein 66

Activated targets (6):
- MYB58 (AT1G16490), myb domain protein 58: PMID 19122102
- ANAC010 (AT1G28470), NAC domain containing protein 10: PMID 18952777
- KNAT7 (AT1G62990), homeobox knotted-like protein: PMID 18952777
- MYB63 (AT1G79180), myb domain protein 63: PMID 19122102
- MYB46 (AT5G12870), myb domain protein 46: PMID 18952777, 17890373
- AT5G56110, myb domain protein 103: PMID 18952777
